Ligand: [125I]QRFP43 (human)
Type: peptide

Targets:
- QRFP receptor [QRFPR] (agonist, full agonist, non-selective; pKd 7.8-10.3; human; PMID 16648250, 12960173)
- QRFP receptor [Qrfpr] (agonist, full agonist, non-selective; pIC50 7.4-7.5; mouse; This is the binding range comparing the A and B isoforms of mouse Qrfpr.; PMID 16648250)